Pathway figure: Principle mechanisms of post-radiotherapy tumor cell fate regulation and the associated molecular pathways
Paper: Synthetic reprogramming of tumor cell fate for modulating radiotherapy-induced dynamic responses: perspectives on radiosensitizing and immunoregulatory effects. Wei Zhou, et al. Theranostics. 2025;15(18). PMC12486273, F1
Possible Homo sapiens genes, matched automatically to the figure's text: FAS, FADD, RIPK1, TLR3, TLR4, NINJ1, BCL2, BAX, RIPK3, XIAP, ZBP1, ACSL4, LPCAT3, LOX, GPX4, GSDMD

Caption: Principle mechanisms of post-radiotherapy tumor cell fate regulation and the associated molecular pathways. Radiotherapy could act as a multifaceted trigger that drives tumor cell fate towards different decisions including apoptosis, necrosis/necroptosis, pyroptosis, ferroptosis, autophagy and senescence through distinct pathways, leading to significant changes in the eventual treatment outcome through leveraging tumor cell survival and tumor-immune cell interactions
